Organism: Rhodopseudomonas palustris (strain HaA2)

Sub-pathway: L-tryptophan from chorismate
Step 2 of 5: Anthranilate phosphoribosyltransferase, gene trpD (RPB_2797), UniProt Q2IWB1, EC 2.4.2.18
  N-(5-phospho-beta-D-ribosyl)anthranilate + diphosphate = 5-phospho-alpha-D-ribose 1-diphosphate + anthranilate [RHEA:11768]
  Cofactors: Mg(2+)
  Function: Catalyzes the transfer of the phosphoribosyl group of 5-phosphorylribose-1-pyrophosphate (PRPP) to anthranilate to yield N-(5'-phosphoribosyl)-anthranilate (PRA).
  Evidence for the pathway: by sequence model
Step 3 of 5: N-(5'-phosphoribosyl)anthranilate isomerase, gene trpF (RPB_0636), UniProt Q2J2G3, EC 5.3.1.24
  N-(5-phospho-beta-D-ribosyl)anthranilate = 1-(2-carboxyphenylamino)-1-deoxy-D-ribulose 5-phosphate [RHEA:21540]
  Evidence for the pathway: by sequence model
Step 4 of 5: Indole-3-glycerol phosphate synthase, gene trpC (RPB_2798), UniProt Q2IWB0, EC 4.1.1.48
  1-(2-carboxyphenylamino)-1-deoxy-D-ribulose 5-phosphate + H(+) = (1S,2R)-1-C-(indol-3-yl)glycerol 3-phosphate + CO2 + H2O [RHEA:23476]
  Evidence for the pathway: by sequence model
Step 5 of 5: Tryptophan synthase alpha chain, gene trpA (RPB_0634), UniProt Q2J2G5, EC 4.2.1.20
  (1S,2R)-1-C-(indol-3-yl)glycerol 3-phosphate + L-serine = D-glyceraldehyde 3-phosphate + L-tryptophan + H2O [RHEA:10532]
  Evidence for the pathway: by sequence model
Step 5 of 5: Tryptophan synthase beta chain, gene trpB (RPB_0635), UniProt Q2J2G4, EC 4.2.1.20
  (1S,2R)-1-C-(indol-3-yl)glycerol 3-phosphate + L-serine = D-glyceraldehyde 3-phosphate + L-tryptophan + H2O [RHEA:10532]
  Cofactors: pyridoxal 5'-phosphate
  Function: The beta subunit is responsible for the synthesis of L-tryptophan from indole and L-serine.
  Evidence for the pathway: by sequence model

Pathway: L-tryptophan biosynthesis (amino-acid biosynthesis) in Rhodopseudomonas palustris (strain HaA2).
